Target: RIMS4
Organism: Homo sapiens
Identifier: Q9H426
Protein name: Regulating synaptic membrane exocytosis protein 4

Regulation collected from pathway and interaction resources:
- ATM (Serine-protein kinase ATM) acts on RIMS4 [SPIKE; PMID 17525332]

Intercellular roles and location: extracellular, intracellular